Dnajb4 (DnaJ heat shock protein family (Hsp40) member B4)
Mus musculus, PhosphoSitePlus regulatory sites

Protein type: Chaperone
UniProt: Q9D832

Modified sites with a known effect (1):
- Y172 phosphorylation: KVSLEEIySGCTKRM | domain DnaJ_C | function: molecular association, regulation | process: carcinogenesis, inhibited | protein binding: Src iso1 (induced) | note: complex suppressing cancer invasion | PMID 27065329
